Complex: MAGEA2-TRIM28 complex
Species: Homo sapiens
Database: CORUM
Description: The MAGEA2-TRIM28 complex enhances TRIM28-mediated p53 ubiquitylation.
Functions: ubiquitin ligase complex; nucleus; ubiquitin-dependent protein catabolic process
Disease: MAGEA2 is highly expressed in glioma and breast cancer (PMID: 30185218).
Cell line: HEK293 cells
Purification: coimmunoprecipitation; tandem affinity purification
Reference: PMID 20864041

Subunits (2):
- MAGEA2 (MAGE family member A2): Melanoma-associated antigen 2
- TRIM28 (tripartite motif containing 28): Transcription intermediary factor 1-beta
